Curated chemical-gene interactions, Comparative Toxicogenomics Database
Organism: Rattus norvegicus

The compound results in decreased expression of protein:
- Fos (PMID 18587450)

Compound: BmK IT2 scorpion toxin (MeSH C417087)
